Type: synthetic organic

Targets:
1. DP1 receptor [Ptgdr] (antagonist; pKi 6.7; mouse; PMID 9313928)
2. DP1 receptor [PTGDR] (antagonist, selective; pKi 8.6-9.3; human; PMID 7642548, 2924081, 9579725)

Ligand: BWA868C